RBM34 (RNA binding motif protein 34)
Signalling relations curated in SPIKE. Organism: Homo sapiens.

Upstream: ATR regulates (effect not stated) RBM34 by phosphorylation. Stokes et al (Comb Lab) [Stokes 2007, PMID 18077418]
Upstream: ATM regulates (effect not stated) RBM34 by phosphorylation [Matsuoka 2007, PMID 17525332]